Organism: Homo sapiens
Source: UniProt tissue, tissue

Members (114):
ACAN, ACVR1, ADAMTSL3, ANPEP, ANXA7, APTX, ARVCF, ATP7A, BARX1, CAV2, CCBE1, CCN5, CD44, CD68, CDA, CDKN2B, CEMIP, CFH, CFI, CHI3L1, COA8, COL15A1, COL5A3, CRY2, CSPG4, CXCL10, DAB2, DAG1, DCHS1, DCN, DDX59, DPT, DUX4, ECE1, EPS8L2, EVI2B, FBXO11, FCSK, FDX2, FER, FLOT2, GCDH, GLB1, GLTP, GMPPA, GPER1, GREM1, GRN, GSN, HAS2
HEPH, HMGCL, HSPG2, IFI16, IFI35, IFITM5, IGF1R, IGHMBP2, IL10RA, IL36A, IL36G, IL36RN, INSR, ITGB1BP1, L2HGDH, LAMA4, LCE1F, LGALS3BP, LTA4H, LTBP1, MAGEL2, MICA, MLYCD, MPEG1, MRC2, MXRA5, NDUFAF2, NEBL, NEK9, NHS, NPC2, NRP1, OCRL, OXCT1, P3H4, P4HTM, PALM2AKAP2, PAPPA, PDGFRA, PLA2G4A, RAD50, RCAN2, S1PR1, SCP2, SDC1, SDC4, SECTM1, SEMA7A, SH3PXD2B, SMARCAD1
SMN1, SPTSSB, SRPX, SSBP1, SYMPK, TAFAZZIN, TNC, TRAPPC2, TRAPPC2B, TSC2, VCAN, VIM, XRCC1, ZNF750

Category: Fibroblasts